Hardiansyah2019 - QSP model of chimeric antigen receptor T-Cell therapy (BioModels MODEL2009230001)

Organism: Homo sapiens
Publication: PMID 30990958
Annotated as: NCIT:C15262, NCIT:C16974

  This QSP model explains how the mechanism of action connects to the clinical outcomes and, therefore, may serve as an important model-based platform to guide the development and personalized dosing of the CART therapy.  

Compartments: Tumor Microenvironment (size 1)

Species
- B_pb: initial 1.1e+10. B-Cells of CLL tumor in PB
- CARTE_pb: initial 0
- IL6: initial 0
- IL10: initial 0
- IFNg: initial 0
- CARTE_t: initial 0
- CARTM_pb: initial 0
- CARTM_t: initial 0

Reactions
1. B_pb_exponential growth rate: (nothing) => B_pb
   rate = Tumor_Microenvironment * Self_synthesis(rB, B_pb)
2. B_pb_decay: B_pb => (nothing)
   rate = Tumor_Microenvironment * dB * B_pb
3. CARTE_pb_injection: (nothing) => CARTE_pb
   rate = Tumor_Microenvironment * Constant_flux__irreversible(D_inj)
4. CARTE_pb_self_growth: (nothing) => CARTE_pb
   modifiers: B_pb, CARTE_pb
   rate = Tumor_Microenvironment * duel_induction(rE, B_pb, CARTE_pb)
5. CARTE_pb_decay: CARTE_pb => (nothing)
   rate = Tumor_Microenvironment * d_CATRE * CARTE_pb
6. CARTE_pb_conversion_CARTE_t: CARTE_pb <=> CARTE_t
   rate = Tumor_Microenvironment * (kin * CARTE_pb - kout * CARTE_t)
7. CARTE_pb_converion_CARTM_pb: CARTE_pb => CARTM_pb
   rate = Tumor_Microenvironment * CARTE_m_func1(aE, CARTE_pb, f_B)
8. CARTM_pb_converion_CARTE_pb: CARTM_pb => CARTE_pb
   rate = Tumor_Microenvironment * CARTE_m_func(aM, CARTM_pb, f_B)
9. B_pb_killing_CARTE: B_pb => (nothing)
   modifier: CARTE_pb
   rate = Tumor_Microenvironment * Induced_first_order(Kbc, CARTE_pb, B_pb)
10. IL6_const_production: (nothing) => IL6
   rate = Tumor_Microenvironment * Constant_flux__irreversible(Pendo_IL6)
11. IL6_induced_production_CARTE_pb: (nothing) => IL6
   modifiers: CARTE_pb, B_pb
   rate = Tumor_Microenvironment * duel_induction(P_IL6, CARTE_pb, B_pb)
12. IL6_decay: IL6 => (nothing)
   rate = Tumor_Microenvironment * d_IL6 * IL6
13. IL10_const_production: (nothing) => IL10
   rate = Tumor_Microenvironment * Constant_flux__irreversible(Pendo_IL10)
14. IL10_induced_production_CARTE_pb: (nothing) => IL10
   modifiers: CARTE_pb, B_pb
   rate = Tumor_Microenvironment * duel_induction(P_IL10, CARTE_pb, B_pb)
15. IL10_decay: IL10 => (nothing)
   rate = Tumor_Microenvironment * d_IL10 * IL10
16. IFNg_const_production: (nothing) => IFNg
   rate = Tumor_Microenvironment * Constant_flux__irreversible(Pendo_IFNg)
17. IFNg_induced_production_CARTE_pb: (nothing) => IFNg
   modifiers: CARTE_pb, B_pb
   rate = Tumor_Microenvironment * IL10_inhibiting_IFNg(P_IFNg, CARTE_pb, B_pb, Fd_IL10)
18. IFNg_decay: IFNg => (nothing)
   rate = Tumor_Microenvironment * d_IFNg * IFNg
19. CARTM_pb_self_growth: (nothing) => CARTM_pb
   rate = Tumor_Microenvironment * Self_synthesis(rM, CARTM_pb)
20. CARTM_pb_decay: CARTM_pb => (nothing)
   rate = Tumor_Microenvironment * d_CARTEM * CARTM_pb
21. CARTM_pb_conversion_CARTM_t: CARTM_pb <=> CARTM_t
   rate = Tumor_Microenvironment * (kin * CARTM_pb - kout * CARTM_t)

Rules and equations
- Fd_IL10 = aG + (1 - aG) * bG / (IL10 * quantity_to_number_factor * Tumor_Microenvironment + bG)
- f_B = B_pb / (B_pb + h)
- Kbc = {0.19 if ModelValue_26 = 1; otherwise 2.21}
- P_IL6 = {0.0018 if ModelValue_26 = 1; otherwise 0.006}
- P_IL10 = {0.0007 if ModelValue_26 = 1; otherwise 0.017}
- P_IFNg = {0.0003 if ModelValue_26 = 1; otherwise 0.006}
- D_inj = {1.1e+09 if ModelValue_26 = 1; otherwise 14000000}
- rE = {16.16 if ModelValue_26 = 1; otherwise 14.4}
- d_CATRE = {23.04 if ModelValue_26 = 1; otherwise 1.44}
- aE = {0.024 if ModelValue_26 = 1; otherwise 0.12}

Functions
- Constant_flux__irreversible(v) = v
- duel_induction(const, ind1, ind2) = const * ind1 * ind2
- IL10_inhibiting_IFNg(const, mod1, mod2, f_inh) = const * mod1 * mod2 * f_inh
- Self_synthesis(const, Product) = const * Product
- Induced_first_order(cons, Inducer, Substrate) = cons * Inducer * Substrate
- CARTE_m_func(const, subs, function) = const * subs * function
- CARTE_m_func1(const, subs, func) = const * subs * (1 - func)

Parameters
aG = 0.59 dimensionless; bG = 650 ng; h = 100000; rB = 0.0093 1/d; dB = 0.0076 1/d; Pendo_IL6 = 0.001; d_IL6 = 3.96 1/d; Pendo_IL10 = 0.001; d_IL10 = 4.68 1/d; Pendo_IFNg = 0.001; d_IFNg = 1.51 1/d; kin = 76.78 1/d
kout = 1.84 1/d; aM = 1 1/d; rM = 0.0509 1/d; d_CARTEM = 0.408 1/d; UPN1 = 1; quantity_to_number_factor (quantity to number factor) = 6.02214e+23; ModelValue_26 (Initial for UPN1) = 1

Initial assignments
- ModelValue_26 = UPN1